FOXP3 prevents HDAC2 from deacetylating a regulatory region in the p21 intron
GO-CAM causal activity model. Organism: Homo sapiens.

Activities in causal order:
1. DNA-binding transcription activator activity, enabled by FOXP3 [PMID 19276356]
   input: CDKN1A [PMID 19276356]
   part of: positive regulation of transcription by RNA polymerase II [PMID 19276356]
   removes input for (-) step 2 (HDAC2 histone H3K deacetylase activity) [PMID 19276356]

2. histone H3K deacetylase activity, enabled by HDAC2 [PMID 19276356]
   part of: negative regulation of transcription by RNA polymerase II [PMID 19276356]

Gene products: CDKN1A, FOXP3, HDAC2